# C7orf50
Type: protein
Organism: Homo sapiens
Identifier: Q9BRJ6
Protein name: Protein cholesin

Curated causal relations that act on it:
SMURF1 (E3 ubiquitin-protein ligase SMURF1) acts, with unknown effect, on C7orf50 by ubiquitination.
  Evidence (PMID 20804422; in vitro): Recombinant proteins were used to profile substrate ubiquitination by the Smurf1 ubiquitin ligase on a global scale using protein microarrays. T Proteins ubiquitinated on the protein microarray were confirmed as potential substrates of the Smurf1 activity using an off chip in vitro ubiquitination assay.